alpha-D-Galp2,6S2-(1->3)-beta-D-Galp2S-(1->4)-alpha-D-Galp2,6S2-(1->3)-D-Galp2S (cpd25687) in ModelSEED biochemistry

formula C24H36O39S6, charge -6, mass 1146.0; SMILES O=S(=O)([O-])OC[C@H]1O[C@H](O)[C@H](OS(=O)(=O)[O-])[C@@H](O)[C@H]1O[C@@H]1O[C@H](CO)[C@H](O)[C@H](O[C@H]2O[C@H](COS(=O)(=O)[O-])[C@H](O[C@@H]3O[C@H](CO)[C@H](O)[C@H](O)[C@H]3OS(=O)(=O)[O-])[C@H](O)[C@H]2OS(=O)(=O)[O-])[C@H]1OS(=O)(=O)[O-]; InChIKey CFLYIPGVTFOQCI-SQESNNFJSA-H

Synonyms: lambda-carratetraose

MetaCyc CPD-9439

Formed in:
- H2O [inside] + ATP [inside] + alpha-D-Galp2,6S2-(1->3)-beta-D-Galp2S-(1->4)-alpha-D-Galp2,6S2-(1->3)-D-Galp2S [outside] => ADP [inside] + Phosphate [inside] + H+ [inside] + alpha-D-Galp2,6S2-(1->3)-beta-D-Galp2S-(1->4)-alpha-D-Galp2,6S2-(1->3)-D-Galp2S [inside] (rxn18571, EC 3.6.3.18)
- alpha-D-Galp2,6S2-(1->3)-beta-D-Galp2S-(1->4)-alpha-D-Galp2,6S2-(1->3)-D-Galp2S [outside] <=> alpha-D-Galp2,6S2-(1->3)-beta-D-Galp2S-(1->4)-alpha-D-Galp2,6S2-(1->3)-D-Galp2S [inside] (rxn29445)
- H+ [outside] + alpha-D-Galp2,6S2-(1->3)-beta-D-Galp2S-(1->4)-alpha-D-Galp2,6S2-(1->3)-D-Galp2S [outside] <=> H+ [inside] + alpha-D-Galp2,6S2-(1->3)-beta-D-Galp2S-(1->4)-alpha-D-Galp2,6S2-(1->3)-D-Galp2S [inside] (rxn29614)